Organism: Streptococcus sanguinis SK36
Source: RegPrecise 3
Regulator type: Transcription factor
Regulation mode: repressor, activator
Size: 9 genes in 2 operons
Method: comparative genomics reconstruction; positions are relative to the first gene's start codon

Regulated operons:
Operon argC-argJ-argB-argD
  Site: ATTGCATAAAAATACATA at -87 (score 5)
  argC (SSA_0757): N-acetyl-gamma-glutamyl-phosphate reductase (EC 1.2.1.38)
  argJ (SSA_0758): Glutamate N-acetyltransferase (EC 2.3.1.35) / N-acetylglutamate synthase (EC 2.3.1.1)
  argB (SSA_0759): Acetylglutamate kinase (EC 2.7.2.8)
  argD (SSA_0760): Acetylornithine aminotransferase (EC 2.6.1.11)
Operon arcA-arcB-arcC-arcD-arcT
  Sites: AAAAAATAAATATTCACA at -214 (score 4.9); ATATTATAAAAATAGAAA at -148 (score 4.5)
  arcA (SSA_0737): Arginine deiminase (EC 3.5.3.6)
  arcB (SSA_0738): Ornithine carbamoyltransferase (EC 2.1.3.3)
  arcC (SSA_0739): Carbamate kinase (EC 2.7.2.2)
  arcD (SSA_0740): Arginine/ornithine antiporter
  arcT (SSA_0741): acetylornithine deacetylase/Succinyl-diaminopimelate desuccinylase

Regulon: ArgR regulon
Biological process: Arginine biosynthesis; Arginine degradation
Effector: Arginine
Regulator family: ArgR
Regulator locus tag: SSA_0743, SSA_2261, SSA_0678
Regulog: ArgR - Streptococcaceae
